The key elements of the insulin signaling pathway
Mechanisms and therapeutics of insulin signaling transduction genes in diabetic cardiomyopathy: a comprehensive updated review. Yufeng He, et al. Front Endocrinol (Lausanne). 2025;16(NA). PMC12310498, F2

Summary of the key elements of the insulin signaling pathway. First, upon binding to its ligand, insulin and the IGF-1 receptor are phosphorylated, thereby increasing their tyrosine kinase activity. Tyrosine phosphorylation and activation of the docking proteins insulin receptor substrates 1 and 2 (IRS1/2) bind to the regulatory subunit of phosphatidylinositol 3-kinase (PI3K), which generates phosphatidylinositol 3,4,5-trisphosphate (PIP3) from phosphatidylinositol 4,5-bisphosphate (PIP2). The serine-threonine kinases phosphatidylinositol-dependent protein kinase 1 (PDPK1) and Akt1 or Akt2 bind to PIP3 via their PH structural domains. PDPK1 in turn further phosphorylates Akt1/2, which in turn phosphorylates multiple targets. Phosphorylation of these targets induces a variety of cellular responses: phosphorylation of Bcl2 inhibits apoptosis, phosphorylation of FOXO proteins promotes nuclear export, which inhibits the expression of FOXO-regulated transcripts that mediate autophagy and apoptosis. Tsc1/2 phosphorylation promotes the activation of mTOR, which is activated by the binding of eukaryotic translation initiation factor 4E-binding protein 1 (4E-BP1) to eukaryotic translation initiation factor 4E (eIF4E), ribosomal protein S6 kinase (p70S6K), and Unc-51-like autophagy activating kinase 1 complex (ULK1) pathways, thereby increasing mRNA translation, promoting protein synthesis, cell growth, mitochondrial fusion, and inhibiting autophagy, among other physiological effects. Phosphorylation of glycogen synthase kinase (GSK) removes glycogen synthase inhibition and promotes glycogen synthesis. Phosphorylation of endothelial nitric oxide synthase (eNOS) by Akt increases nitric oxide (NO) production to promote vasorelaxation. Phosphorylation of Akt partially mediates the translocation of vesicles containing the glucose transport protein GLUT4 through phosphorylation, leading to increased glucose transport after insertion into the plasma membrane

Possible Homo sapiens genes, matched automatically to the figure's text: IGF1, IRS1, IRS2, PDPK1, AKT1, AKT2, BCL2, CD36, TSC2, TSC1, MTOR, EIF4E
Possible Mus musculus genes, matched automatically to the figure's text: Irs1, Irs2, Pdpk1, ras, fa, Akt1, Akt2, Bcl2, Cd36, Tsc2, Tsc1, Mtor, gs, Gs, Eif4e
